Pathway: N-acetylneuraminate degradation
Organism: Salmonella heidelberg (strain SL476)

Class: Amino-sugar metabolism

Sub-pathway: D-fructose 6-phosphate from N-acetylneuraminate
Step 1 of 5: N-acetylneuraminate lyase, gene nanA (SeHA_C3637), UniProt B4TJR3, EC 4.1.3.3
  aceneuramate = aldehydo-N-acetyl-D-mannosamine + pyruvate [RHEA:23296]
  Location: Cytoplasm
  Function: Catalyzes the reversible aldol cleavage of N-acetylneuraminic acid (sialic acid; Neu5Ac) to form pyruvate and N-acetylmannosamine (ManNAc) via a Schiff base intermediate.
  Evidence for the pathway: by sequence model
Step 2 of 5: N-acetylmannosamine kinase, gene nanK (SeHA_C3634), UniProt B4TJR0, EC 2.7.1.60
  an N-acyl-D-mannosamine + ATP = an N-acyl-D-mannosamine 6-phosphate + ADP + H(+) [RHEA:23832]
  Evidence for the pathway: by sequence model
Step 5 of 5: Glucosamine-6-phosphate deaminase, gene nagB (SeHA_C0803), UniProt B4TB82, EC 3.5.99.6
  alpha-D-glucosamine 6-phosphate + H2O = beta-D-fructose 6-phosphate + NH4(+) [RHEA:12172]
  Regulation: Allosterically activated by N-acetylglucosamine 6-phosphate (GlcNAc6P).
  Function: Catalyzes the reversible isomerization-deamination of glucosamine 6-phosphate (GlcN6P) to form fructose 6-phosphate (Fru6P) and ammonium ion.
  Evidence for the pathway: by sequence model
